creatine(in) = creatine(out)
Rhea reaction RHEA:73043

Left side:
- creatine [creatine zwitterion] (inside): CHEBI:57947; formula C4H9N3O2, charge 0; SMILES CN(CC(=O)[O-])C(N)=[NH2+]
Right side:
- creatine [creatine zwitterion] (outside): CHEBI:57947; formula C4H9N3O2, charge 0; SMILES CN(CC(=O)[O-])C(N)=[NH2+]
Reaction SMILES (left to right): CN(CC(=O)[O-])C(N)=[NH2+]>>CN(CC(=O)[O-])C(N)=[NH2+]
Status: approved, transport across a membrane, chemically balanced.

Enzymes curated in Swiss-Prot (13 proteins, 8 organisms):
- Homo sapiens (Human): SLC16A12, Monocarboxylate transporter 12 (Q6ZSM3; experimental; PMID:23578822, PMID:26376857, PMID:31784090, PMID:32249133, PMID:32781157); SLC16A9, Monocarboxylate transporter 9 (Q7RTY1; physiological direction right-to-left; experimental; PMID:31784090); SLC22A15, Solute carrier family 22 member 15 (Q8IZD6; physiological direction right-to-left; experimental; PMID:33124720)
- Mus musculus (Mouse): Slc22a15, Solute carrier family 22 member 15 (Q504N2; physiological direction right-to-left; experimental; PMID:33124720); Slc16a9, Monocarboxylate transporter 9 (Q7TM99; by similarity); Slc16a12, Monocarboxylate transporter 12 (Q8BGC3; by similarity)
- Rattus norvegicus (Rat): Slc16a12, Monocarboxylate transporter 12 (D4A734; experimental; PMID:32781157, PMID:34075817); Slc16a9, Monocarboxylate transporter 9 (M0RCI4; physiological direction left-to-right; experimental; PMID:34075817)
- Danio rerio (Zebrafish) (Brachydanio rerio): slc16a12b, Monocarboxylate transporter 12-B (Q503M4; by similarity)
- Gallus gallus (Chicken): SLC16A9, Monocarboxylate transporter 9 (Q5ZJU0; by similarity)
- Pongo abelii (Sumatran orangutan) (Pongo pygmaeus abelii): SLC16A9, Monocarboxylate transporter 9 (Q5R5M4; by similarity)
- Xenopus laevis (African clawed frog): slc16a12, Monocarboxylate transporter 12 (Q6GM59; by similarity)
- Xenopus tropicalis (Western clawed frog) (Silurana tropicalis): slc16a12, Monocarboxylate transporter 12 (Q6P2X9; by similarity)

Literature: PMID:33124720, PMID:32249133, PMID:32781157, PMID:23578822
